Organism: Kocuria rhizophila (strain ATCC 9341 / DSM 348 / NBRC 103217 / DC2201)

Sub-pathway: chorismate from D-erythrose 4-phosphate and phosphoenolpyruvate
Step 6 of 7: 3-phosphoshikimate 1-carboxyvinyltransferase, gene aroA (KRH_09400), UniProt B2GLU6, EC 2.5.1.19
  3-phosphoshikimate + phosphoenolpyruvate => 5-O-(1-carboxyvinyl)-3-phosphoshikimate + phosphate [RHEA:21256]
  Location: Cytoplasm
  Evidence for the pathway: by sequence model
Step 7 of 7: Chorismate synthase, gene aroC (KRH_13420), UniProt B2GI97, EC 4.2.3.5
  5-O-(1-carboxyvinyl)-3-phosphoshikimate = chorismate + phosphate [RHEA:21020]
  Cofactors: FMNH2
  Evidence for the pathway: by sequence model

Pathway: chorismate biosynthesis (metabolic intermediate biosynthesis) in Kocuria rhizophila (strain ATCC 9341 / DSM 348 / NBRC 103217 / DC2201).
